# geranyl-diphosphate:isopentenyl-diphosphate geranyltrans-transferase
KEGG reaction R02003

[Equation]
Geranyl diphosphate + Isopentenyl diphosphate <=> Diphosphate + trans,trans-Farnesyl diphosphate

[Compounds]
- Diphosphate (C00013, H4P2O7)
- Isopentenyl diphosphate (C00129, C5H12O7P2)
- Geranyl diphosphate (C00341, C10H20O7P2)
- trans,trans-Farnesyl diphosphate (C00448, C15H28O7P2)

[Substrate-product pairs]
- Isopentenyl diphosphate / trans,trans-Farnesyl diphosphate (RC00279)

[Pathways]
- Terpenoid backbone biosynthesis (map00900)
- Biosynthesis of various other secondary metabolites (map00997)
- Metabolic pathways (map01100)
- Biosynthesis of secondary metabolites (map01110)

[Modules]
- C10-C20 isoprenoid biosynthesis, bacteria (M00364)
- C10-C20 isoprenoid biosynthesis, archaea (M00365)
- C10-C20 isoprenoid biosynthesis, plants (M00366)
- C10-C20 isoprenoid biosynthesis, non-plant eukaryotes (M00367)
- Cyclooctatin biosynthesis, dimethylallyl-PP + isopentenyl-PP => cyclooctatin (M00921)

[Enzymes]
- (2E,6E)-farnesyl diphosphate synthase (EC 2.5.1.10)

[Orthologs]
- farnesyl diphosphate synthase (FDPS, K00787): human FDPS; budding yeast ERG20; Arabidopsis FPS2, FPS1
- farnesyl diphosphate synthase (ispA, K00795): E. coli ispA
- geranylgeranyl diphosphate synthase, type III (GGPS1, K00804): human GGPS1; budding yeast BTS1
- geranylgeranyl diphosphate synthase, type I (idsA, K13787)
- geranylgeranyl diphosphate synthase, type II (GGPS, K13789): Arabidopsis GGPS6, AT2G18620, GGPS4, GGPS2, AT3G14510, AT3G14530, GGPS3, AT3G20160, AT3G29430, AT3G32040, GGPS1, GGR

[Cross-references]
- RHEA: 19364
